hsa-miR-141-5p
Organism: Homo sapiens
Identifier: MIMAT0004598

Regulation collected from pathway and interaction resources:
1. ZEB1 (Zinc finger E-box-binding homeobox 1) represses transcription of hsa-miR-141-5p [TransmiR; PMID 18829540, 22384255, 24123265, 25178837]
2. EZH2 (Histone-lysine N-methyltransferase EZH2) represses transcription of hsa-miR-141-5p [TransmiR; PMID 25264103, 25542019]
3. MYC (Myc proto-oncogene protein) induces transcription of hsa-miR-141-5p [TransmiR; PMID 20053927, 28029649]
4. SP1 (Transcription factor Sp1) activates (majority of sources) or inhibits hsa-miR-141-5p [TransmiR; PMID 24163379, 27550813]
5. ASCL2 (Achaete-scute homolog 2) represses transcription of hsa-miR-141-5p [TransmiR; PMID 25371200]
6. BMI1 (Polycomb complex protein BMI-1) represses transcription of hsa-miR-141-5p [TransmiR; PMID 27105531]
7. BPIFA1 (BPI fold-containing family A member 1) regulates transcription of hsa-miR-141-5p [TransmiR; PMID 20053927]
8. BRD7 (Bromodomain-containing protein 7) represses transcription of hsa-miR-141-5p [TransmiR; PMID 27010857]
9. CDK4 (Cyclin-dependent kinase 4) induces transcription of hsa-miR-141-5p [TransmiR; PMID 24163379]
10. CDKN2A (Tumor suppressor ARF) induces transcription of hsa-miR-141-5p [TransmiR; PMID 24163379]
11. CDKN2A (Cyclin-dependent kinase inhibitor 2A) induces transcription of hsa-miR-141-5p [TransmiR; PMID 24163379]
12. EED (Polycomb protein EED) represses transcription of hsa-miR-141-5p [TransmiR; PMID 25264103]
13. EP300 (Histone acetyltransferase p300) represses transcription of hsa-miR-141-5p [TransmiR; PMID 22384255]
14. FOXM1 (Forkhead box protein M1) represses transcription of hsa-miR-141-5p [TransmiR; PMID 24918286]
15. FUS (RNA-binding protein FUS) induces transcription of hsa-miR-141-5p [TransmiR; PMID 25004804]
16. GEMIN2 (Gem-associated protein 2) represses transcription of hsa-miR-141-5p [TransmiR; PMID 18829540]
17. GRHL2 (Grainyhead-like protein 2 homolog) induces transcription of hsa-miR-141-5p [TransmiR; PMID 26933170]
18. HDAC2 (Histone deacetylase 2) represses transcription of hsa-miR-141-5p [TransmiR; PMID 23975430]
19. JUN (Transcription factor Jun) represses transcription of hsa-miR-141-5p [TransmiR; PMID 27550813]
20. KAT2B (Histone acetyltransferase KAT2B) represses transcription of hsa-miR-141-5p [TransmiR; PMID 22384255]
21. KDM5B (Lysine-specific demethylase 5B) represses transcription of hsa-miR-141-5p [TransmiR; PMID 23759590]
22. KLF5 (Krueppel-like factor 5) induces transcription of hsa-miR-141-5p [TransmiR; PMID 24126055]
23. KLF8 (Krueppel-like factor 8) represses transcription of hsa-miR-141-5p [TransmiR; PMID 26025929]
24. MUC1 (Mucin-1) represses transcription of hsa-miR-141-5p [TransmiR; PMID 24143167]
25. MYB (Transcriptional activator Myb) induces transcription of hsa-miR-141-5p [TransmiR; PMID 24067373]
26. PELP1 (Proline-, glutamic acid- and leucine-rich protein 1) represses transcription of hsa-miR-141-5p [TransmiR; PMID 23975430]
27. PLK1 (Serine/threonine-protein kinase PLK1) represses transcription of hsa-miR-141-5p [TransmiR; PMID 25505268]
28. SCAF11 (Protein SCAF11) represses transcription of hsa-miR-141-5p [TransmiR; PMID 18829540]
29. SNAI1 (Zinc finger protein SNAI1) represses transcription of hsa-miR-141-5p [TransmiR; PMID 25178837]
30. SNAI2 (Zinc finger protein SNAI2) represses transcription of hsa-miR-141-5p [TransmiR; PMID 23447531]
31. SOX2 (Transcription factor SOX-2) represses transcription of hsa-miR-141-5p [TransmiR; PMID 24658157]
32. SPRR2A (Small proline-rich protein 2A) represses transcription of hsa-miR-141-5p [TransmiR; PMID 24123265]
33. TGFB1 (Transforming growth factor beta-1 proprotein) represses transcription of hsa-miR-141-5p [TransmiR; PMID 18698484]
34. TP53 (Cellular tumor antigen p53) induces transcription of hsa-miR-141-5p [TransmiR; PMID 21518799]
35. TWIST1 (Twist-related protein 1) represses transcription of hsa-miR-141-5p [TransmiR; PMID 20473948]
36. ZEB2 (Zinc finger E-box-binding homeobox 2) represses transcription of hsa-miR-141-5p [TransmiR; PMID 18829540]